Kinetic measurements of one enzymatic reaction
Homo sapiens: uridine phosphorylase (EC 2.4.2.3), UPP2 (O95045). Source: Differences in activities and substrate specificity of human and murine pyrimidine nucleoside phosphorylases: implications for chemotherapy with 5-fluoropyrimidines (PMID 8339277).
  - forward direction; tissue liver; rate law Michaelis-Menten; pH 8, 37 °C; concentration(Uridine) 6e-06 to 0.0005 M, Vmax 1.067e-09 ± 6.367e-11 mol s^-1 g^-1, Vmax/Km(Uridine) 1.195e-05 l g^-1 s^-1, Km(Uridine) 0.000115 ± 2.4e-05 M
Homo sapiens: uridine phosphorylase (EC 2.4.2.3), UPP1 (Q16831). Source: Differences in activities and substrate specificity of human and murine pyrimidine nucleoside phosphorylases: implications for chemotherapy with 5-fluoropyrimidines (PMID 8339277).
  - forward direction; tissue placenta; rate law Michaelis-Menten; pH 8, 37 °C; Km(Uridine) 9.8e-05 ± 1.2e-05 M, Vmax 1.767e-09 ± 6e-11 mol s^-1 g^-1, Vmax/Km(Uridine) 2.07e-05 l g^-1 s^-1, concentration(Uridine) 3e-05 to 0.0014 M
Homo sapiens: thymidine phosphorylase (EC 2.4.2.4), TYMP (P19971). Source: Differences in activities and substrate specificity of human and murine pyrimidine nucleoside phosphorylases: implications for chemotherapy with 5-fluoropyrimidines (PMID 8339277).
  - forward direction; tissue liver; rate law Michaelis-Menten; pH 8, 37 °C; concentration(Uridine) 3e-05 to 0.0005 M, Km(Uridine) 0.000274 ± 7.7e-05 M, Vmax/Km(Uridine) 2.067e-06 l g^-1 s^-1, Vmax 2.7e-10 ± 2.417e-11 mol s^-1 g^-1
  - forward direction; tissue placenta; rate law Michaelis-Menten; pH 8, 37 °C; Vmax/Km(Uridine) 1.667e-07 l g^-1 s^-1, concentration(Uridine) 6e-05 to 0.0014 M, Km(Uridine) 0.000298 ± 9.3e-05 M, Vmax 4.683e-11 ± 5.833e-12 mol s^-1 g^-1
Mus musculus: uridine phosphorylase (EC 2.4.2.3), Upp2 (Q8CGR7). Source: Differences in activities and substrate specificity of human and murine pyrimidine nucleoside phosphorylases: implications for chemotherapy with 5-fluoropyrimidines (PMID 8339277).
  - forward direction; tissue liver; rate law Michaelis-Menten; pH 8, 37 °C; concentration(Uridine) 3e-05 to 0.001 M, Km(Uridine) 6.6e-05 ± 7.4e-06 M, Vmax/Km(Uridine) 1.558e-05 l g^-1 s^-1, Vmax 1.088e-09 ± 4.3e-11 mol s^-1 g^-1
Mus musculus: thymidine phosphorylase (EC 2.4.2.4), Tymp (Q99N42). Source: Differences in activities and substrate specificity of human and murine pyrimidine nucleoside phosphorylases: implications for chemotherapy with 5-fluoropyrimidines (PMID 8339277).
  - forward direction; tissue liver; rate law Michaelis-Menten; pH 8, 37 °C; Km(Uridine) 0.000802 ± 0.000153 M, Vmax 7.65e-11 ± 9.333e-12 mol s^-1 g^-1, Vmax/Km(Uridine) 1e-07 l g^-1 s^-1, concentration(Uridine) 6e-06 to 0.001 M

Reaction: Phosphate + Uridine <-> Uracil + D-Ribose 1-phosphate (SABIO-RK)